Tracing the roots of CLPD-NK by TET2 and STAT3
Tracing the roots of CLPD-NK by TET2 and STAT3 . Marco Herling, et al. Blood. 2021 Jun 10;137(23):3156-3158. PMC8351892, F1

The discovery of genomic TET2 variants in CLPD-NK has redefined the understanding of the clonal evolution in 2 major subsets of the disease. Fish plots capture the postulated clonal hierarchy of STAT3-mutated (A) and TET2-mutated (B) CLPD-NK. Until recently, the mechanistic model of CLPD-NK had been centered on pronounced cytokine exposure of the precursor cell and/or its gain-of-function STAT3 SH2 domain mutations, both leading to constitutive STAT activation (beige = myeloid/lymphoid precursor cells; green = STAT3-mutated clone). Pastoret et al provide evidence of highly recurrent loss-of-function TET2 mutations in CLPD-NK (34%) and in the myeloid compartment of affected cases. Such TET2 lesions are likely to have their origin in common progenitor cells. Generally, they are frequent nonconsequential constituents of a CHIP and are also likely under the right conditions to give rise to myeloid and NK/T-cell neoplasms (beige = myeloid/lymphoid precursor cells; red = TET2-mutated clone; blue = DNMT3A-mutated clone). TET2-mutated cases are obviously distinct, histogenetically and clinically. In fact, TET2-mutated cases presented with lower platelet counts, a CD16low phenotype, an “AITL-like” transcriptome, and more frequently other malignant hematologic diseases, whereas the almost mutually exclusive STAT3-mutated cases (27%) were characterized by anemia, lower neutrophil counts, a cytotoxic CD16highCD57neg pattern, and a gene expression signature that resembles STAT pathway activation. Professional illustration by Somersault18:24.

Text mining of the figure suggests these Homo sapiens genes: TET2, STAT3, DNMT3A
